Organism: Thermococcus sibiricus (strain DSM 12597 / MM 739)

Sub-pathway: AMP from ADP
Step 1 of 1: Adenylate kinase, gene adk (TSIB_0835), UniProt C6A2Q1, EC 2.7.4.3
  AMP + ATP = 2 ADP [RHEA:12973]
  Location: Cytoplasm
  Evidence for the pathway: by sequence model

Pathway: AMP biosynthesis via salvage pathway (purine metabolism) in Thermococcus sibiricus (strain DSM 12597 / MM 739).
